MNXR163494: S-adenosyl-L-methionine:N,N-dimethylornithine-lipid N-methyltransferase

Reaction: S-adenosyl-L-homocysteine + H(+) + N,N,N-Trimethylornithine lipid = S-adenosyl-L-methionine + N,N-Dimethylornithine lipid
Mass and charge balanced.
Compounds:
- S-adenosyl-L-homocysteine (MNXM1102167; chebi:57856), C14H20N6O5S, charge 0, SMILES NC1=NC=NC2=C1N=CN2[C@@H]1O[C@H](CSCC[C@H]([NH3+])C(=O)[O-])[C@@H](O)[C@H]1O
- H(+) (MNXM1; mnx:PROTON), H, charge 1, SMILES [H+]
- N,N,N-Trimethylornithine lipid (MNXM743686; keggC:C21675), C12H20N2O5*2, charge 0, SMILES [*]C(=O)OC([*])CC(=O)NC(CCC[N+](C)(C)C)C(=O)[O-]
- S-adenosyl-L-methionine (MNXM1363767; chebi:59789), C15H23N6O5S, charge 1, SMILES C[S+](CC[C@H]([NH3+])C(=O)[O-])C[C@H]1O[C@@H](N2C=NC3=C2N=CN=C3N)[C@H](O)[C@@H]1O
- N,N-Dimethylornithine lipid (MNXM743685; keggC:C21674), C11H18N2O5*2, charge 0, SMILES [*]C(=O)OC([*])CC(=O)NC(CCCN(C)C)C(=O)O
EC numbers: 2.1.1.344 (ornithine lipid N-methyltransferase)

The same reaction in each source database:
- KEGG R11800 (S-adenosyl-L-methionine:N,N-dimethylornithine-lipid N-methyltransferase): S-Adenosyl-L-methionine + N,N-Dimethylornithine lipid <=> S-Adenosyl-L-homocysteine + N,N,N-Trimethylornithine lipid
